Possible Homo sapiens genes, matched automatically to the figure's text: ALB, SOD1, RNF43, STAG2, HOXA10, KMT2C, ARID2, MIB1, BTG2, ANP32A, BRCA2, KDM6A, NFE2, PBRM1, KMT2D, PTPRC, ATM, SOX4, FOXA1, TLE4, CBX3, BCL9, HNF1A, NR2F1, CITED2, BRD7, SMARCB1, SOX2, CREBBP, BHLHE40, PPA1, TBL1XR1, AJUBA, TNFRSF11B, NOTCH1, NOTCH2, GATA3, SMARCA4, KLF4, ZFP36L2, FST, ID2, SMAD4, MEN1, SPOP, SOX9, RB1, ACVR2A, CDK12, TERT, PCDH9, NFE2L2, DAXX, TGFBR2, FBXW7, TP53, KDM5C, CBFB, VHL, APC, CNOT2, MYC, CDH1, CTNNB1, HNRNPR, DTL, CDKN2A, SRSF4, CDKN1A, RPL5, CASP8, HNRNPU, EIF4A2, RBMX, SRSF9, PRKAR1A, PTEN, HNRNPA3, PCF11, DDX3X, CNBP, SF3B1, STK11, ACTB, EPHA2, HNRNPH3, BRAF, RAC1, KEAP1, RHOA, VEGFC, NTRK2, RELN, SUFU, NRAS, EGFR, RPL22, CALM2, NF1, ARHGAP35, PTPRK, MYH10, KRAS, PIK3R1, BAX, RRAS2, VAMP2, NCKAP1, HRAS, PLCG1, B2M, PYGL, PTCH1, DUSP22, GAP43, PLAUR, COL3A1, HLA-A, HOXB5

Paper: PMC7002574
Pathway figure: Pathway and network analysis of more than 2500 whole cancer genomes
